Reaction: (4R)-hydroxysphinganine (MNXM1104918) + Fatty acid (MNXM739606) = Phytoceramide (MNXM1107876) + H2O (WATER)
Not balanced or not checked.
Compounds:
- (4R)-hydroxysphinganine (MNXM1104918; chebi:64124), C18H40NO3, charge 1, SMILES CCCCCCCCCCCCCC[C@@H](O)[C@@H](O)[C@@H]([NH3+])CO
- Fatty acid (MNXM739606; keggC:C00162), CHO2*, charge 0, SMILES [*]C(=O)O
- Phytoceramide (MNXM1107876; keggC:C12145), C19H38NO4*, charge 0, SMILES [*]C(=O)N[C@@H](CO)[C@H](O)[C@H](O)CCCCCCCCCCCCCC
- H2O (WATER; mnx:WATER), H2O, charge 0, SMILES [H]O[H]

The same reaction in each source database:
- KEGG: Phytoceramide + H2O <=> Fatty acid + Phytosphingosine

Names: phytoceramide amidohydrolase; ceramidase
EC numbers: 3.5.1.23 (ceramidase)
Source identifiers: KEGG R06528
MetaNetX MNXR149621
